Transrepression of estrogen receptor and NFKB
The interaction between ER and NFκB in resistance to endocrine therapy. Leen Sas, et al. Breast Cancer Res. 2012;14(4):212-212. PMC3680926, F5

Transrepression of estrogen receptor and NFκB. (a) NFκB can inhibit estrogen receptor (ER) in different ways. Activation of Akt can inhibit the activity of forkhead box O3 (FOXO3A). This protein has an important role in the synthesis of ER. Consequently, blocking FOXO3A activity leads to a reduction in the transcription of ER. Another mechanism by which NFκB can inhibit ER is by stimulating enhancer of zeste homolog 2 (EZH2) activity, which in turn will inhibit ER. Finally, NFκB (RelB) can also inhibit ER transcription by upregulating Blimp1. (b) Besides the repression of ER by NFκB, ER is also able to repress NFκB. One mechanism to block nuclear translocation of NFκB is by increasing the transcription of NFκB subunit p105, which is located into the cytosol until it is partially degraded. Activation of the phosphatidylinositol-3 kinase (PI3K) signaling pathway could also lead to accumulation of NFκB in the cytosol. A second mechanism by which ER inhibits NFκB activity is by preventing binding of the transcription factor to the DNA. In addition, NFκB activity is counteracted by the increased interaction with co-repressors and a competition for co-activators with ER. E2, estradiol.

Possible Homo sapiens genes, matched automatically to the figure's text: PRDM1, NFKB1, PIK3CB, FOXO3, PIK3CA, RELA, AKT1, PIK3R4, NFKB2, REL, AKT3, AKT2, PIK3R6, PIK3CG, PIK3R5, RELB, PIK3CD, PIK3R3
